# C1c-C6a:C5a+N1b+*+*-*+*+O6a+O6a:C1b-C1b; C4a-C6a:*-O6a:C1b+O4a-C1b+O6a
KEGG reaction class RC02510 (atom-type changes at the reaction centre, the different atoms and the matched atoms)

Substrate-product pairs:
* S-(Formylmethyl)glutathione / Thiodiacetic acid

Reactions:
* S-(Formylmethyl)glutathione <=> Thiodiacetic acid (R07114)
